Organism: Homo sapiens

Regulation collected from pathway and interaction resources:
PPP3CB (Serine/threonine-protein phosphatase 2B catalytic subunit beta isoform) activates [this gene product] [ACSN, Wang; PMID 11796223, 14627704, 14741051, 15036616, 16648474, 17593948, 17662023, 18235236, 19136967, 19608982, 2550447]
MAPK1 (Mitogen-activated protein kinase 1) activates [this gene product] [CA1, Cui2007, Wang; PMID 9069290, 9384584]
CASP3 (Caspase-3) inhibits [this gene product] [CA1, Cui2007, Wang; PMID 11904443]
CASP7 (Caspase-7) inhibits [this gene product] [CA1, Cui2007, Wang; PMID 11904443]
MAPK14 (Mitogen-activated protein kinase 14) activates [this gene product] [CA1, Cui2007, Wang; PMID 10531066]
PRKACA (cAMP-dependent protein kinase catalytic subunit alpha) acts on [this gene product] [PhosphoSite; PMID 23974956]
Signalling regulators without a cited paper, each activates [this gene product]: AKT1, MAPK11, MAPK12, MAPK13, MAPK7, PPP3CA, PPP3CC [Wang]
Signalling regulators without a cited paper, each inhibits [this gene product]: ESRRA [Wang]
Phosphorylation at Ser324 by PRKACA [PhosphoSite]
Binding partners, no direction known: CABIN1 [BioGRID, HINT, HPRD, InnateDB, IntAct, Lit-BM-17; PMID 23974956, 10531067, 12700764, 33961781]; [this gene product] [HINT, HPRD; PMID 12700764, 15567413, 29944822, 32681840]; TEX11 [HPRD, InnateDB; PMID 16189514]

Intercellular roles and location: intracellular, transmembrane
NetPath pathways: Gastrin; Interleukin-5 (IL-5)

Target: MEF2B
Identifier: Q02080
Protein name: Myocyte-specific enhancer factor 2B